# C1y-C2y:*-*:C1b+C1x+N1x-C1b+C1x+N2x; N1x-N2x:*-*:C1y+C8y-C2y+C8y
KEGG reaction class RC00109 (atom-type changes at the reaction centre, the different atoms and the matched atoms)

## Substrate-product pairs
  Tetrahydrofolate / Dihydrofolate

## Reactions
  Tetrahydrofolate + NAD+ <=> Dihydrofolate + NADH + H+ (R00936)
  Tetrahydrofolate + NADP+ <=> Dihydrofolate + NADPH + H+ (R00939)

## Pathways
  One carbon pool by folate (rn00670)
  Folate biosynthesis (rn00790)
  Metabolic pathways (rn01100)
  Biosynthesis of cofactors (rn01240)

## Orthologs
  dihydrofolate reductase [EC:1.5.1.3] (K00287)
  dihydromonapterin reductase / dihydrofolate reductase [EC:1.5.1.50 1.5.1.3] (K13938)
  dihydrofolate reductase / thymidylate synthase [EC:1.5.1.3 2.1.1.45] (K13998)
  dihydrofolate reductase (trimethoprim resistance protein) [EC:1.5.1.3] (K18589)
  dihydrofolate reductase (trimethoprim resistance protein) [EC:1.5.1.3] (K18590)
  dihydrofolate reductase (trimethoprim resistance protein) [EC:1.5.1.3] (K18591)
  dihydrofolate reductase (trimethoprim resistance protein) [EC:1.5.1.3] (K19643)
  dihydrofolate reductase (trimethoprim resistance protein) [EC:1.5.1.3] (K19644)
  dihydrofolate reductase (trimethoprim resistance protein) [EC:1.5.1.3] (K19645)
